UDP-D-xylose:dolichyl-phosphate D-xylosyltrtansferase
KEGG reaction R01472

Equation
UDP-D-xylose + Dolichyl phosphate <=> UDP + Dolichyl D-xylosyl phosphate

Compounds
* UDP (C00015, C9H14N2O12P2)
* Dolichyl phosphate (C00110, C20H37O4P(C5H8)n)
* UDP-D-xylose (C00190, C14H22N2O16P2)
* Dolichyl D-xylosyl phosphate (C01191, C25H45O8P(C5H8)n)

Substrate-product pairs
* UDP / UDP-D-xylose (RC00005)
* Dolichyl phosphate / Dolichyl D-xylosyl phosphate (RC00005)

Enzymes
* dolichyl-phosphate D-xylosyltransferase (EC 2.4.2.32)

Cross-references
* RHEA: 15364
